Pathway figure: The key metabolic pathways
Paper: Altered metabolic pathways regulate synovial inflammation in rheumatoid arthritis. U. Fearon, et al. Clin Exp Immunol. 2019 Aug;197(2):170-180. PMC6642871, F1

Caption: Schematic illustration of the key metabolic pathways. Glucose enters the cell via glucose transporters and enters the glycolytic pathway. Hexokinase 2 (HK2) converts glucose into glucose 6‐phosphate dehydrogenase (G6PD). Glycolysis generates pyruvate from glucose with the help of pyruvate kinase M2 (PKM2). This process generates energy in the form of adenosine triphosphate (ATP). Pyruvate is then either converted to lactate and secreted out of the cell or decarboxylated by pyruvate dehydrogenase and converted to acetyl CoA, which enters the tricarboxylic acid (TCA) cycle. The TCA cycle generates nicotinamide adenine dinucleotide (NADH), flavin adenine dinucleotide (FADH2) to feed into the electron transport chain (ETC), which produces 36 molecules of ATP. Glycolysis also feeds into the pentose phosphate pathway (PPP) to produce ribose, NADPH and amino acids. Amino acid metabolism can also feed into the TCA cycle to drive ATP production by the ETC. TCA intermediate citrate drives fatty acid synthesis while fatty acid oxidation drives TCA cycle further by generating acetyl CoA.
